Organism: Homo sapiens
Source: scConnect, family

Members (5):
DPEP1, DPEP2, GGCT, LTA4H, LTC4S

Category: Leukotriene and lipoxin metabolism